Subunit: COL25A1
Organism: Homo sapiens

Complexes listed under this subunit:
- Collagen type XXV trimer, variant 3: COL25A1 [ComplexPortal; PMID 17876790, 14755292, 1916105]